Ligand: taltirelin
Type: synthetic organic

Targets:
- TRH1 receptor [TRHR] (agonist, full agonist; pKi 6.5; human; PMID 23087672)
- TRH2 receptor [Trhr2] (agonist, full agonist; pKi 6.9; mouse; PMID 23303050)